Organism: Escherichia coli K-12 MG1655
EC: 6.3.2.2
General function: Involved in glutamate-cysteine ligase activity
Specific function: ATP + L-glutamate + L-cysteine = ADP + phosphate + gamma-L-glutamyl-L-cysteine

Reactions:
L-Glutamic acid + Adenosine triphosphate + L-Cysteine + L-Glutamate => Adenosine diphosphate + Phosphate + Hydrogen ion + gamma-Glutamylcysteine + ADP

Metabolites:
Adenosine triphosphate; ADP; gamma-Glutamylcysteine; Hydrogen ion; Inorganic phosphate; L-Cysteine; L-Glutamate; Phosphate

Gene Ontology:
Function: acid-amino acid ligase activity; catalytic activity; glutamate-cysteine ligase activity; ligase activity; ligase activity, forming carbon-nitrogen bonds
Process: cellular metabolic process; glutathione biosynthetic process; glutathione metabolic process; metabolic process; peptide metabolic process

References:
PMID 9278503, PMID 16738553, PMID 2872655, PMID 9205837

Protein: Glutamate--cysteine ligase (gshA, b2688, UniProt P0A6W9); also called Gamma-ECS, GCS, Gamma-glutamylcysteine synthetase